MNXR175625: peptide-tryptophan 2,3-dioxygenase

Reaction: H(+) + a [protein]-N-formyl-L-kynurenine = O2 + PEPTIDE-TRYPTOPHAN
Mass and charge balanced.
EC numbers: 1.13.11.26 (peptide-tryptophan 2,3-dioxygenase)

The same reaction in each source database:
- ModelSEED rxn20512 (peptide-tryptophan 2,3-dioxygenase; PEPTIDE-TRYPTOPHAN-23-DIOXYGENASE-RXN.c; [protein]-L-tryptophan:oxygen 2,3-oxidoreductase (decyclizing); peptidyltryptophan 2,3-dioxygenase; pyrrolooxygenase; tryptophan pyrrolooxygenase): O2 + PEPTIDE-TRYPTOPHAN = PEPTIDE-FORMYLKYNURENINE
